CB-839
Homo sapiens, Comparative Toxicogenomics Database, MeSH C000593334

CB-839 results in decreased activity of protein:
- GLS (PMID 31040181)

Effects on cell and tissue processes:
- [CB-839 results in increased negative regulation of ligase activity] which results in decreased acetyl-CoA carboxylase activity, in Mammary Glands, Human, Cell Line, Tumor (PMID 31040181)
- [CB-839 results in increased positive regulation of protein serine/threonine kinase activity] which results in increased AMP-activated protein kinase activity, in Mammary Glands, Human, Cell Line, Tumor (PMID 31040181)
- CB-839 results in increased ATP metabolic process, in Mammary Glands, Human, Cell Line, Tumor (PMID 31040181)
- [CB-839 results in increased ATP metabolic process] which results in decreased abundance of Adenosine Triphosphate, in Mammary Glands, Human, Cell Line, Tumor (PMID 31040181)
- CB-839 promotes the reaction [etomoxir results in increased negative regulation of cell migration], in Mammary Glands, Human, Cell Line, Tumor (PMID 31040181)
- CB-839 results in increased negative regulation of cell migration, in Mammary Glands, Human, Cell Line, Tumor (PMID 31040181)
- etomoxir promotes the reaction [CB-839 results in increased negative regulation of cell migration], in Mammary Glands, Human, Cell Line, Tumor (PMID 31040181)
- CB-839 promotes the reaction [dorsomorphin results in increased negative regulation of cell population proliferation], in Mammary Glands, Human, Cell Line, Tumor (PMID 31040181)
- CB-839 results in increased negative regulation of ligase activity, in Mammary Glands, Human, Cell Line, Tumor (PMID 31040181)
- CB-839 results in increased negative regulation of mitochondrion organization, in Mammary Glands, Human, Cell Line, Tumor (PMID 31040181)
- CB-839 inhibits the reaction [Niclosamide results in increased neuron projection], in Neurons, Cell Line, Transformed (PMID 36318118)
- CB-839 results in increased positive regulation of cell death, in Mammary Glands, Human, Cell Line, Tumor (PMID 31040181)
- [etomoxir co-treated with CB-839] results in increased positive regulation of cell death, in Mammary Glands, Human, Cell Line, Tumor (PMID 31040181)
- etomoxir inhibits the reaction [CB-839 results in increased positive regulation of cell death], in Mammary Glands, Human, Cell Line, Tumor (PMID 31040181)
- CB-839 results in increased positive regulation of cell population proliferation, in Mammary Glands, Human, Cell Line, Tumor (PMID 31040181)
- CB-839 results in increased positive regulation of fatty acid beta-oxidation, in Mammary Glands, Human, Cell Line, Tumor (PMID 31040181)
- CB-839 results in increased positive regulation of protein serine/threonine kinase activity, in Mammary Glands, Human, Cell Line, Tumor (PMID 31040181)
- CB-839 results in increased positive regulation of transferase activity, in Mammary Glands, Human, Cell Line, Tumor (PMID 31040181)
- [CB-839 results in increased positive regulation of transferase activity] which results in increased chemical synthesis of Palmitoylcarnitine, in Mammary Glands, Human, Cell Line, Tumor (PMID 31040181)
- [etomoxir results in increased response to antineoplastic agent] which results in increased susceptibility to CB-839, in Mammary Glands, Human, Cell Line, Tumor (PMID 31040181)
